indole-3-carbinonium ion (cpd35450) in ModelSEED biochemistry

formula C9H6N, charge 1, mass 130.169; SMILES [CH+]=C1C=Nc2ccccc21; InChIKey NSQIQDGIPQVASR-UHFFFAOYSA-N

MetaCyc CPD-19511

Formed in:
- indol-3-ylmethylisothiocyanate => 2 H+ + isothiocyanate + indole-3-carbinonium ion (rxn46131)
Consumed in:
- H2O + H+ + indole-3-carbinonium ion => indole-3-carbinol (rxn41810)
- L-Ascorbate + 2 H+ + indole-3-carbinonium ion => ascorbigen (rxn46016)